Ripk3 (MGI:MGI:2154952)
GO-CAM causal activity model. Organism: Mus musculus.

Annotated activities:
- Ripk3 acts causally upstream of or within regulation of reactive oxygen species metabolic process [PMID 21052097]
- Ripk3 acts causally upstream of or within positive regulation of reactive oxygen species metabolic process [PMID 19498109]
- Ripk3 acts causally upstream of or within, positive effect (+) non-canonical NF-kappaB signal transduction (occurs in dendritic cell) [PMID 25367573]
- Ripk3 acts causally upstream of or within necroptotic process (occurs in fibroblast) [PMID 21368763]
- Ripk3 acts causally upstream of or within positive regulation of oxidoreductase activity (input Glud1) [PMID 19498109]
- Ripk3 acts causally upstream of or within positive regulation of protein deacetylation [PMID 23201684]
- Ripk3 acts causally upstream of or within necroptotic process [PMID 22037414]
- Ripk3 acts causally upstream of or within positive regulation of ligase activity (input Glul) [PMID 19498109]
- Ripk3 acts causally upstream of or within positive regulation of intrinsic apoptotic signaling pathway [PMID 10490590]
- Ripk3 acts causally upstream of or within obsolete positive regulation of transferase activity (input Pygl) [PMID 19498109]
- Ripk3 has protein binding; input Glud1 [PMID 19498109]
- Ripk3 has protein binding; input Sirt2 [PMID 23201684]
- Ripk3 has protein binding; input Glul [PMID 19498109]
- Ripk3 has protein binding; input Pygl [PMID 19498109]
- Ripk3 has protein kinase activity [PMID 10490590]
Other statements:
- Ripk3 (located in intracellular anatomical structure) [PMID 10490590]